Organism: Homo sapiens

Complexes listed under this subunit:
- [this subunit] x8 [PDB; PDB:1nzx, PDB:1nzw, PDB:8shs, PDB:4fr8, PDB:2onm, PDB:2vle, PDB:3n80, PDB:3n83]

Subunit: ALDH2